monomethylated 7,8-dihydromethanoterin (cpd15896) in ModelSEED biochemistry

formula C29H38N6O16P, charge -3, mass 757.0

BiGG mmh2mpt

Formed in:
- S-Adenosyl-L-methionine + didemethylated 7,8-dihydromethanopterin <=> S-Adenosyl-homocysteine + H+ + monomethylated 7,8-dihydromethanoterin (rxn10550)
Consumed in:
- S-Adenosyl-L-methionine + monomethylated 7,8-dihydromethanoterin <=> S-Adenosyl-homocysteine + H+ + 7,8-Dihydromethanopterin (rxn10551)